Reaction: Stearoylcardiolipin (B. subtilis) (MNXM6440) + glycerol (MNXM89612) = 2 Phosphatidylglycerol dioctadecanoyl (MNXM737494)
Not balanced or not checked.

The same reaction in each source database:
- ModelSEED: 2 Phosphatidylglycerol dioctadecanoyl = Glycerol + Stearoylcardiolipin (B. subtilis)

Names: stearoyl-cardiolipin synthase

Source identifiers: ModelSEED rxn10336
MetaNetX MNXR136332
